Reaction catalysed:
- (S)-mandelate + A = phenylglyoxylate + AH2
Rhea reactions: (S)-mandelate + A = phenylglyoxylate + AH2 (RHEA:15749)
Cofactors recorded on its proteins: FMN (2), heme b (1)
Pathways recorded on its proteins:
- Aromatic compound metabolism; (R)-mandelate degradation; benzoate from (R)-mandelate (2)

Swiss-Prot proteins (2 in 2 organisms):
- Pseudomonas putida (Arthrobacter siderocapsulatus): mdlB (P20932)
- Rhodotorula graminis (Yeast): P32953

This is EC 1.1.99.31, (S)-mandelate dehydrogenase.
Other names: L(+)-mandelate dehydrogenase; MDH
Class: Oxidoreductases (EC 1.-.-.-) > Acting on the CH-OH group of donors (EC 1.1.-.-) > With other acceptors (EC 1.1.99.-)
Comments:
- While all enzymes of this family oxidize the (S)-enantiomer of an alpha-hydroxy acid to an alpha-oxo acid, the ultimate oxidant (oxygen, intramolecular heme or some other acceptor) depends on the particular enzyme.
- Transfers the electron pair from FMNH2 to a component of the electron transport chain, most probably ubiquinone.
- It is part of a metabolic pathway in Pseudomonads that allows these organisms to utilize mandelic acid, derivatized from the common soil metabolite amygdalin, as the sole source of carbon and energy.
- Has a large active-site pocket and preferentially binds substrates with longer sidechains, e.g. 2-hydroxyoctanoate rather than 2-hydroxybutyrate.
- It also prefers substrates that, like (S)-mandelate, have beta unsaturation, e.g. (indol-3-yl)glycolate compared with (indol-3-yl)lactate.
- Esters of mandelate, such as methyl (S)-mandelate, are also substrates.
